Regulon: phoP regulon
Species: Mycobacterium tuberculosis H37Rv
Database: Abasy Atlas
Regulator gene: two component system response transcriptional positive regulator PhoP

Activated targets (22):
- nirB, nitrite reductase large subunit NirB: weak evidence
- chp2, hypothetical protein: weak evidence
- Rv3197, ABC transporter ATP-binding protein: weak evidence
- lppW, alanine-rich lipoprotein LppW: weak evidence
- pks2, phthioceranic/hydroxyphthioceranic acid synthase: weak evidence
- pks3, polyketide beta-ketoacyl synthase: weak evidence
- Rv2390c, hypothetical protein: weak evidence
- metH, methionine synthase: weak evidence
- fadD9, fatty-acid--CoA ligase FadD9: weak evidence
- uppP, undecaprenyl-diphosphatase: weak evidence
- Rv1519, hypothetical protein: weak evidence
- Rv1517, hypothetical protein: weak evidence
- apt, adenine phosphoribosyltransferase: weak evidence
- phoP, two component system response transcriptional positive regulator PhoP: weak evidence
- Rv2331, hypothetical protein: weak evidence
- wecA, decaprenyl-phosphate N-acetylglucosaminephosphotransferase: weak evidence
- Rv3767c, S-adenosylmethionine-dependent methyltransferase: weak evidence
- Rv0789c, hypothetical protein: weak evidence
- sir, sulfite reductase: weak evidence
- Rv2331A, hypothetical protein: weak evidence
- Rv2779c, Lrp/AsnC family transcriptional regulator: weak evidence
- phoU2, phosphate-transport system transcriptional regulator PhoY2: weak evidence

Repressed targets (15):
- cdh, CDP-diacylglycerol pyrophosphatase: weak evidence
- Rv2633c, hypothetical protein: weak evidence
- vapB50, excisionase: weak evidence
- mazE3, antitoxin MazE3: weak evidence
- Rv3768, hypothetical protein: weak evidence
- yrbE1A, membrane protein: weak evidence
- mazF3, mRNA interferase MazF3: weak evidence
- Rv3779, transmembrane protein: weak evidence
- ppiB, peptidyl-prolyl cis-trans isomerase B: weak evidence
- yrbE4A, integral membrane protein: weak evidence
- mtb12, low molecular weight antigen MTB12: weak evidence
- fabD, malonyl CoA-acyl carrier protein transacylase: weak evidence
- Rv3312A, pilin: weak evidence
- Rv2288, hypothetical protein: weak evidence
- PE_PGRS39, PE-PGRS family protein PE_PGRS39: weak evidence

Targets with no stated sign (53):
- dhaA, haloalkane dehalogenase: weak evidence
- Rv3863, alanine-rich protein: weak evidence
- gmhA, phosphoheptose isomerase: weak evidence
- ald, L-alanine dehydrogenase: weak evidence
- Rv1473, macrolide ABC transporter ATP-binding protein: weak evidence
- Rv1535, hypothetical protein: weak evidence
- nuoL, NADH-quinone oxidoreductase subunit L: weak evidence
- Rv3778c, aminotransferase: weak evidence
- lppL, lipoprotein LppL: weak evidence
- rplS, 50S ribosomal protein L19: weak evidence
- Rv0057, hypothetical protein: weak evidence
- lppP, lipoprotein LppP: weak evidence
- Rv1648, transmembrane protein: weak evidence
- echA4, enoyl-CoA hydratase EchA4: weak evidence
- mazE1, antitoxin MazE1: weak evidence
- mazE6, antitoxin MazE6: weak evidence
- espB, ESX-1 secretion-associated protein EspB: weak evidence
- trmB, tRNA (guanine-N(7)-)-methyltransferase: weak evidence
- metK, S-adenosylmethionine synthetase: weak evidence
- Rv3488, hypothetical protein: weak evidence
- hsp, heat shock protein: weak evidence
- Rv2971, oxidoreductase: weak evidence
- Rv3662c, hypothetical protein: weak evidence
- mazF1, toxin MazF1: weak evidence
- Rv1104: weak evidence
- Rv0454: weak evidence
- Rv3196A, hypothetical protein: weak evidence
- Rv2581c, glyoxalase II: weak evidence
- mihF, integration host factor MihF: weak evidence
- PPE43, PPE family protein PPE43: weak evidence
- Rv3707c, hypothetical protein: weak evidence
- Rv1116, hypothetical protein: weak evidence
- bioF2, 8-amino-7-oxononanoate synthase: weak evidence
- Rv2307B, glycine-rich protein: weak evidence
- fbpA, diacylglycerol acyltransferase/mycolyltransferase Ag85A: weak evidence
- esxN, ESAT-6 like protein EsxN: weak evidence
- pckG, phosphoenolpyruvate carboxykinase: weak evidence
- echA12, enoyl-CoA hydratase EchA12: weak evidence
- PE31, PE family protein PE31: weak evidence
- dnaB, replicative DNA helicase: weak evidence
- vapC51, hypothetical protein: weak evidence
- Rv3686c, hypothetical protein: weak evidence
- gca, GDP-mannose 4,6-dehydratase: weak evidence
- Rv2137c, hypothetical protein: weak evidence
- rodA, cell division protein RodA: weak evidence
- PE27, PE family protein PE27: weak evidence
- moaE1, molybdopterin synthase catalytic subunit 1: weak evidence
- Rv0026, hypothetical protein: weak evidence
- whiB1, transcriptional regulator WhiB1: weak evidence
- sigB, RNA polymerase sigma factor SigB: weak evidence
- pks16, polyketide synthase: weak evidence
- wag31, cell wall synthesis protein Wag31: weak evidence
- clpP2, ATP-dependent CLP protease proteolytic subunit 2: weak evidence
